Therapeutic Potential of Carnosine as an Antidote against Drug-Induced Cardiotoxicity and Neurotoxicity: Focus on Nrf2 Pathway
The Therapeutic Potential of Carnosine as an Antidote against Drug-Induced Cardiotoxicity and Neurotoxicity: Focus on Nrf2 Pathway. Giuseppe Caruso, et al. Molecules. 2022 Jul;27(14):4452. PMC9324774, F1

Schematic representation of Nrf2 pathway and its regulatory mechanisms. 26S = proteasome 26S; P = phosphorylation; U = ubiquitination. Black arrows indicate “activation”, while red arrows indicate “inhibition”. Part of the figure has been generated by using Servier Medical Art available at smart.servier.com (accessed on 15 May 2022).

Text mining of the figure suggests these Homo sapiens genes: KEAP1, GSK3B, CUL3, RBX1
